Possible Homo sapiens genes, matched automatically to the figure's text: PTEN, NCK2, ILK, TESK1, MTOR, HIF1A, BMP2, FLNC

Caption: Molecular complexes involved in the integrin-linked kinase signaling pathway responded to BPS and WEX treatments. (A) Schematic of the integrin-linked kinase signaling pathway. Complexes highlighted in blue responded to BPS exclusively. Complexes highlighted in yellow responded to WEX exclusively. Complexes highlighted in orange responded to both treatments. (B) Individual members of the complexes that responded to the different exercises are listed in the table. The direction of the arrows next to the genes indicates up-regulation (↑) or down-regulation (↓) of the corresponding transcript.
Paper: Different exercise modalities have distinct effects on the integrin-linked kinase (ILK) and Ca2+ signaling pathways in the male rat bone. Dharani M Sontam, et al. Physiol Rep. 2015 Oct;3(10):e12568. PMC4632950, F2
Pathway figure: Molecular complexes involved in the integrin-linked kinase signaling pathway responded to BPS and WEX treatments
